Enzyme: ABC-type putrescine transporter
EC 7.6.2.16
Class: Translocases > Catalysing the translocation of other compounds > Linked to the hydrolysis of a nucleoside triphosphate
Systematic name: ATP phosphohydrolase (ABC-type, putrescine-importing)
Also called: putrescine transporting ATPase; putrescine ABC transporter; potFGHI (gene names)

Reaction
* ATP + H2O + putrescine-[putrescine-binding protein][side 1] = ADP + phosphate + putrescine[side 2] + [putrescine-binding protein][side 1]

Substrates
* ATP; H2O; putrescine-[putrescine-binding protein][side 1]

Products
* ADP; phosphate; putrescine[side 2]; [putrescine-binding protein][side 1]

Comment
* ATP-binding cassette (ABC) type transporter, characterized by the presence of two similar ATP-binding domains/proteins and two integral membrane domains/proteins. The enzyme from the bacterium Escherichia coli interacts with an extracytoplasmic substrate binding protein and mediates the high affinity uptake of putrescine. Differs in specificity from EC 7.6.2.11, ABC-type polyamine transporter.

Orthologs
* putrescine transport system ATP-binding protein (potG, spuF, K11076): E. coli potG

History
* EC 7.6.2.16 created 2019

References
* Pistocchi R et al. Characteristics of the operon for a putrescine transport system that maps at 19 minutes on the Escherichia coli chromosome. J Biol Chem 268:146-52 (1993) PMID:8416922
* Terui Y et al. Properties of putrescine uptake by PotFGHI and PuuP and their physiological significance in Escherichia coli. Amino Acids 46:661-70 (2014) PMID:23719730
